Pathway: L-arginine biosynthesis
Organism: Caldicellulosiruptor bescii (strain ATCC BAA-1888 / DSM 6725 / KCTC 15123 / Z-1320) (Anaerocellum thermophilum)

Class: Amino-acid biosynthesis

Regulator: Arginine repressor, gene argR (Athe_1334), UniProt B9MRY0
  Location: Cytoplasm
  Function: Regulates arginine biosynthesis genes.

Sub-pathway: L-arginine from L-ornithine and carbamoyl phosphate
Step 2 of 3: Argininosuccinate synthase, gene argG (Athe_1249), UniProt B9MRP5, EC 6.3.4.5
  L-citrulline + L-aspartate + ATP = 2-(N(omega)-L-arginino)succinate + AMP + diphosphate + H(+) [RHEA:10932]
  Location: Cytoplasm
  Evidence for the pathway: by sequence model
Step 3 of 3: Argininosuccinate lyase, gene argH (Athe_1248), UniProt B9MRP4, EC 4.3.2.1
  2-(N(omega)-L-arginino)succinate = fumarate + L-arginine [RHEA:24020]
  Location: Cytoplasm
  Evidence for the pathway: by sequence model

Sub-pathway: N(2)-acetyl-L-ornithine from L-glutamate
Step 2 of 4: Acetylglutamate kinase, gene argB (Athe_1078), UniProt B9MR75, EC 2.7.2.8
  N-acetyl-L-glutamate + ATP = N-acetyl-L-glutamyl 5-phosphate + ADP [RHEA:14629]
  Location: Cytoplasm
  Function: Catalyzes the ATP-dependent phosphorylation of N-acetyl-L-glutamate.
  Evidence for the pathway: by sequence model
Step 3 of 4: N-acetyl-gamma-glutamyl-phosphate reductase, gene argC (Athe_1079), UniProt B9MR76, EC 1.2.1.38
  N-acetyl-L-glutamate 5-semialdehyde + phosphate + NADP(+) = N-acetyl-L-glutamyl 5-phosphate + NADPH + H(+) [RHEA:21588]
  Location: Cytoplasm
  Function: Catalyzes the NADPH-dependent reduction of N-acetyl-5-glutamyl phosphate to yield N-acetyl-L-glutamate 5-semialdehyde.
  Evidence for the pathway: by sequence model
